# tRNA uracil 4-sulfurtransferase
KEGG ortholog K03151
Symbol: thiI
EC: 2.8.1.4

Reactions catalysed:
[Enzyme]-S-sulfanylcysteine + Adenylyl-[sulfur-carrier protein] + Reduced acceptor <=> AMP + Thiocarboxy-[sulfur-carrier protein] + [Enzyme]-cysteine + Acceptor (R07461)

Pathways:
Thiamine metabolism (map00730)
Metabolic pathways (map01100)
Biosynthesis of cofactors (map01240)
Sulfur relay system (map04122)

Modules:
Thiamine biosynthesis, prokaryotes, AIR (+ DXP/tyrosine) => TMP/TPP (M00127)
Thiamine biosynthesis, prokaryotes, AIR (+ DXP/glycine) => TMP/TPP (M00895)

Functional classification:
KEGG Orthology (KO) > Brite Hierarchies > Protein families: genetic information processing > Transfer RNA biogenesis
Enzymes > 2. Transferases > 2.8  Transferring sulfur-containing groups > 2.8.1  Sulfurtransferases > 2.8.1.4  tRNA uracil 4-sulfurtransferase
Transfer RNA biogenesis > Prokaryotic type > tRNA modification factors > Other tRNA modification factors

Genes in model organisms:
Escherichia coli K-12 MG1655: thiI
Bacillus subtilis subsp. subtilis 168: ytbJ
Pseudomonas aeruginosa PAO1: thiI

Cross-references:
COG: COG0301

References:
Kambampati R and Lauhon CT. Evidence for the transfer of sulfane sulfur from IscS to ThiI during the in vitro biosynthesis of 4-thiouridine in Escherichia coli tRNA. J Biol Chem 275:10727-30 (2000) doi:10.1074/jbc.275.15.10727
